Fe and S binding by ISCU2 at consecutive stages of de novo [2Fe-2S] cluster biosynthesis
Mechanism and structural dynamics of sulfur transfer during de novo [2Fe-2S] cluster assembly on ISCU2. Vinzent Schulz, et al. Nat Commun. 2024;15(NA). PMC11021402, F5

Top: Cartoon of the ISC complexes analyzed in this study. Bottom: Coordination of Fe by the five residues of the ISCU2 assembly site, Cys381NFS1 (orange), and water (blue) at different stages of the biosynthetic pathway. (1) Free ISCU2 (U) tetrahedrally coordinates Fe2+ via its residues Cys69, Asp71, Cys95 and His137. (2) Binding of Fe-U to (NIA)2 leads to an Fe coordination in which Cys69ISCU2 is replaced by Cys381NFS1 and His137 by water. (3) Cys addition creates the Cys381NFS1 persulfide which also can coordinate the Fe. In this state, steric hindrance by His137ISCU2 and the distal location of Cys138ISCU2 preclude persulfide transfer from Cys381NFS1 to Cys138ISCU2. (4) Dynamic binding of FXN to (Fe-NSIAU)2 promotes His137ISCU2 to move away from the assembly site, while Cys138ISCU2 moves closer to the Fe and Cys381-SNFS1. (5) Thereby, Cys138ISCU2 coordinates the Fe as a prerequisite for direct persulfide acceptance from Cys381NFS1 to form the (Fe-NIAUSX)2 intermediate. Despite the fact that Cys95ISCU2 is within a similar distance from the Cys381NFS1 persulfide as Cys138ISCU2, no persulfidation is observed. (A) As a rather unlikely alternative (see Discussion), the preformed (Fe-NIAUX)2 complex (similar to the (Zn-NIAUX)2 structure17) may coordinate the Fe by Asp71ISCU2, Cys95ISCU2, Cys138ISCU2, and a water and after Cys addition and Cys381NFS1 persulfidation is ready for sulfur transfer. Finally, FDX2-dependent reduction of the persulfide to inorganic sulfide and transient dimerization of two [1Fe-1S]-bound ISCU2 molecules enables [2Fe-2S] cluster formation18

Text mining of the figure suggests these Homo sapiens genes: NFS1, FXN, FDX2
